MNXR132950: aldehyde dehydrogenase [NAD(P)+]

Reaction: NADH + 2 H(+) + eicosanoate = Eicosanal + NAD(+) + H2O
Mass and charge balanced.
Compounds:
- NADH (MNXM10; chebi:57945), C21H27N7O14P2, charge -2, SMILES NC(=O)C1=CN([C@@H]2O[C@H](COP(=O)([O-])OP(=O)([O-])OC[C@H]3O[C@@H](N4C=NC5=C4N=CN=C5N)[C@H](O)[C@@H]3O)[C@@H](O)[C@H]2O)C=CC1
- H(+) (MNXM1; mnx:PROTON), H, charge 1, SMILES [H+]
- eicosanoate (MNXM2976; chebi:32360), C20H39O2, charge -1, SMILES CCCCCCCCCCCCCCCCCCCC(=O)[O-]
- Eicosanal (MNXM51868; chebi:196292), C20H40O, charge 0, SMILES CCCCCCCCCCCCCCCCCCCC=O
- NAD(+) (MNXM8; chebi:57540), C21H26N7O14P2, charge -1, SMILES NC(=O)C1=CC=C[N+]([C@@H]2O[C@H](COP(=O)([O-])OP(=O)([O-])OC[C@H]3O[C@@H](N4C=NC5=C4N=CN=C5N)[C@H](O)[C@@H]3O)[C@@H](O)[C@H]2O)=C1
- H2O (WATER; mnx:WATER), H2O, charge 0, SMILES [H]O[H]
EC numbers: 1.2.1.48 (long-chain-aldehyde dehydrogenase); 1.2.1.5 (aldehyde dehydrogenase [NAD(P)(+)])

The same reaction in each source database:
- SABIO-RK 6788: NAD+ + H2O + Eicosanal = NADH + H+ + Arachidic acid
- ModelSEED rxn36362 (aldehyde dehydrogenase [NAD(P)+]; ALDEHYDE-DEHYDROGENASE-NADORNOP+-RXN.c.metaexp.ARACHIDIC_ACID_CPD-7882_NAD_NADH; ALDH; aldehyde:NAD(P)+ oxidoreductase): H2O + NAD + eicosanal = NADH + 2 H+ + Arachidic acid
